Organism: Staphylococcus aureus subsp. aureus USA300_TCH1516
Source: Abasy Atlas

Targets (19):
- Sauraur_010100010231, C47 family staphopain B
- USA300HOU_2488, staphylococcal accessory regulator U
- Sauraur_010100004482, accessory gene regulator protein B
- USA300HOU_0996, glutamyl endopeptidase
- USA300HOU_0995, C47 family staphopain B
- Sauraur_010100004477, accessory gene regulator protein D
- Sauraur_010100004467, accessory gene regulator protein A
- Sauraur_010100004472, accessory gene regulator protein C
- Sauraur_010100005896, staphylococcal accessory regulator U
- USA300HOU_nc0020
- stsP-stpH, S01 family glutamyl endopeptidase
- USA300HOU_2637, zinc metalloproteinase aureolysin
- Sauraur_010100014695, M04 family aureolysin
- USA300HOU_0123, staphylococcal accessory regulator H1
- USA300HOU_2034, accessory gene regulator protein C
- USA300HOU_2035, accessory gene regulator protein A
- agrB (USA300HOU_2032), accessory gene regulator protein B
- USA300HOU_2033, accessory gene regulator protein D
- Sauraur_010100000164, hypothetical protein

Regulon: Sauraur_010100005901 regulon
